ADNP2: pathway-derived functional interactions
Reactome functional interaction network. Organism: Homo sapiens.

ADNP2 is acted on by [expression control] JUND, USF2.